virginiae butanolide type γ-butyrolactones biosynthesis

Organisms with evidence: Streptomyces virginiae, Streptomyces coelicolor A3(2)
Source: MetaCyc
The source copy stores no step order; order and directions below are inferred from shared metabolites.

Steps:
1. a medium-chain 3-oxoacyl-[acp] + glycerone phosphate => a 2-oxo-3-(phosphooxy)propyl 3-oxoalkanoate + a soluble holo-[acyl-carrier protein] (EC 2.3.1.277; RXN-18648)
   enzyme: 2-oxo-3-(phosphooxy)propyl 3-oxoalkanoate synthase [Streptomyces virginiae], encoded by barX (O24738)
   enzyme: 2-oxo-3-(phosphooxy)propyl 3-oxoalkanoate synthase [Streptomyces coelicolor], encoded by scbA (SCO6266)
2. a 2-oxo-3-(phosphooxy)propyl 3-oxoalkanoate + H2O => a 3-hydroxy-2-oxopropyl 3-oxoalkanoate + phosphate (EC 3.1.3.-; RXN-18651)
   no enzyme is linked to this step in the database
3. a 3-hydroxy-2-oxopropyl 3-oxoalkanoate => a 4-(hydroxymethyl)-3-(5-alkanoyl)-5H-furan-2-one + H2O (RXN-18652)
   no enzyme is linked to this step in the database
4. a 4-(hydroxymethyl)-3-(5-alkanoyl)-5H-furan-2-one + NADH + H+ => an A-factor type γ-butyrolactone + NAD+ (EC 1.3.1.M14; RXN-18650)
   enzyme: 4-(hydroxymethyl)-3-(alkanoyl)-5H-furan-2-one reductase [Streptomyces virginiae], encoded by barS2 (Q9LBV2)
5. an A-factor type γ-butyrolactone + NADPH + H+ => a VB type γ-butyrolactone + NADP+ (EC 1.1.1.413; RXN-18649)
   enzyme: (4R)-4-(hydroxymethyl)-3-(alkanoyl)oxolan-2-one reductase [Streptomyces virginiae], encoded by barS1 (Q9LBV3)

Genes (4): barX, scbA, barS2, barS1

Identifier: PWY-7881
Synonyms: virginiae butanolide type γ-butyrolactones biosynthesis
Pathway class: γ-butyrolactone biosynthesis
Expected taxonomic range: Actinomycetia
